EC 3.1.1.30: D-arabinonolactonase

Reaction catalysed:
- D-arabinono-1,4-lactone + H2O = D-arabinonate + H(+)
Class: Hydrolases (EC 3.-.-.-) > Acting on ester bonds (EC 3.1.-.-) > Carboxylic ester hydrolases (EC 3.1.1.-)
Rhea reactions: D-arabinono-1,4-lactone + H2O = D-arabinonate + H(+) (RHEA:23108)
